A glycan

[Properties]
  Mass: 2352.1 (Asn)
  Composition: (Glc)3 (GlcNAc)2 (Man)9 (Asn)1

[Reactions]
  Protein asparagine + G00008 <=> Dolichyl diphosphate + G00009 (R05976, EC 2.4.99.18)
  H2O + G00009 <=> beta-D-Glucose + G00171 (R05979, EC 3.2.1.106)

[Pathways]
  N-Glycan biosynthesis (map00510)
  Metabolic pathways (map01100)
  Protein processing in endoplasmic reticulum (map04141)

[Modules]
  N-glycosylation by oligosaccharyltransferase (M00072)
  N-glycan precursor trimming (M00073)

[Networks]
  N-Glycan biosynthesis (nt06015)

This glycan is (Glc)3 (GlcNAc)2 (Man)9 (Asn)1.
KEGG glycan G00009

[Cross-references]
  CCSD:  6041 11436 29122 29170 30085 31273 33591 37047 38411 38430
  38475 40391 41487 46814 46824 49336 50776
  GlycomeDB: 1245
  JCGGDB: JCGG-STR002667
